secreted effector OspC
KEGG ortholog K23833
Symbol: ospC

Pathways
  Shigellosis (map05131)

References
  Kobayashi T et al. The Shigella OspC3 effector inhibits caspase-4, antagonizes inflammatory cell death, and promotes epithelial infection. Cell Host Microbe 13:570-583 (2013) PMID:23684308
